2-(9Z-octadecenoyl)-glycerol + (5Z,8Z,11Z,14Z)-eicosatetraenoyl-CoA = 1-(5Z,8Z,11Z,14Z)-eicosatetraenoyl-2-(9Z)-octadecenoyl-sn-glycerol + CoA
Rhea reaction RHEA:38087

Left side:
- 2-(9Z-octadecenoyl)-glycerol [2-oleoylglycerol]: CHEBI:73990; formula C21H40O4, charge 0; SMILES CCCCCCCC/C=C\CCCCCCCC(=O)OC(CO)CO
- (5Z,8Z,11Z,14Z)-eicosatetraenoyl-CoA [arachidonoyl-CoA(4−)]: CHEBI:57368; formula C41H62N7O17P3S, charge -4; SMILES CCCCC/C=C\C/C=C\C/C=C\C/C=C\CCCC(=O)SCCNC(=O)CCNC(=O)[C@H](O)C(C)(C)COP(=O)([O-])OP(=O)([O-])OC[C@H]1O[C@@H](n2cnc3c(N)ncnc32)[C@H](O)[C@@H]1OP(=O)([O-])[O-]
Right side:
- 1-(5Z,8Z,11Z,14Z)-eicosatetraenoyl-2-(9Z)-octadecenoyl-sn-glycerol [1-arachidonoyl-2-oleoyl-sn-glycerol]: CHEBI:75472; formula C41H70O5, charge 0; SMILES CCCCC/C=C\C/C=C\C/C=C\C/C=C\CCCC(=O)OC[C@H](CO)OC(=O)CCCCCCC/C=C\CCCCCCCC
- CoA [coenzyme A(4−)]: CHEBI:57287; formula C21H32N7O16P3S, charge -4; SMILES CC(C)(COP(=O)([O-])OP(=O)([O-])OC[C@H]1O[C@@H](n2cnc3c(N)ncnc32)[C@H](O)[C@@H]1OP(=O)([O-])[O-])[C@@H](O)C(=O)NCCC(=O)NCCS
Reaction SMILES (left to right): CCCCCCCC/C=C\CCCCCCCC(=O)OC(CO)CO.CCCCC/C=C\C/C=C\C/C=C\C/C=C\CCCC(=O)SCCNC(=O)CCNC(=O)[C@H](O)C(C)(C)COP(=O)([O-])OP(=O)([O-])OC[C@H]1O[C@@H](N2C=NC3=C2N=CN=C3N)[C@H](O)[C@@H]1OP(=O)([O-])[O-]>>CCCCC/C=C\C/C=C\C/C=C\C/C=C\CCCC(=O)OC[C@H](CO)OC(=O)CCCCCCC/C=C\CCCCCCCC.CC(C)(COP(=O)([O-])OP(=O)([O-])OC[C@H]1O[C@@H](N2C=NC3=C2N=CN=C3N)[C@H](O)[C@@H]1OP(=O)([O-])[O-])[C@@H](O)C(=O)NCCC(=O)NCCS
Status: approved, chemically balanced.
Gene Ontology function: GO:0003846 2-acylglycerol O-acyltransferase activity
Specific form of: a 2-acylglycerol + an acyl-CoA = a 1,2-diacyl-sn-glycerol + CoA (RHEA:32947)

Literature: PMID:12077311
